Ca8 (MGI:MGI:88253)
GO-CAM causal activity model. Organism: Mus musculus.

Annotated activities:
- Ca8 acts causally upstream of or within positive regulation of calcium-mediated signaling [PMID 12611586]
- Ca8 has protein binding; input Itpr1 [PMID 12611586]
Other statements:
- Ca8 (located in cytoplasm) [PMID 12611586]